Caption: The signaling pathways for inflammasome activation in rheumatoid arthritis. Overexpression of TNF-α in the synovial macrophages of rheumatoid arthritis joints leads to activation of the classical NF-κB pathway, which leads to activation of the transcription factor RelA. RelA constructively regulates the expression of NLRP3. In conclusion, a higher level of NLRP3 expression results in more robust activation of the NLRP3 inflammasome.
Paper: Inflammasomes and their roles in arthritic disease pathogenesis. Gabsik Yang, et al. Front Mol Biosci. 2022;9:1027917. PMC9650081, F1
Pathway figure: Inflammasomes and their roles in arthritic disease pathogenesis
